A compound

Properties:
Formula: C55H70MgN4O5
Exact mass: 890.5197
Mol weight: 891.47

Reactions:
Divinyl chlorophyllide a <=> this compound (R06287)
this compound <=> Chlorophyll a (R06288)

Pathways:
Porphyrin metabolism (map00860)

The compound described above: Divinylchlorophyll a
KEGG compound C11850

Cross-references:
PubChem: 14012
